Organisms with evidence: Methanocaldococcus jannaschii, Drosophila melanogaster, Rhodiola sachalinensis, Papaver somniferum, Rhodiola rosea, Enterococcus faecalis EnGen0310 = MMH594, Methanocaldococcus fervens
Source: MetaCyc
The source copy stores no step order; order and directions below are inferred from shared metabolites.

Reactions in order:
1. 2 D-glyceraldehyde 3-phosphate => (5-formylfuran-3-yl)methyl phosphate + 2 H2O + phosphate (EC 4.2.3.153)
   enzyme: 2-furaldehyde phosphate synthase [Methanocaldococcus jannaschii], encoded by mfnB (MJ1099)
2. (5-formylfuran-3-yl)methyl phosphate + L-alanine => [5-(aminomethyl)furan-3-yl]methyl phosphate + pyruvate (EC 2.6.1.108)
   enzyme: 2-furaldehyde phosphate aminotransferase [Methanocaldococcus jannaschii], encoded by mfnC (MJ0684); cofactors: pyridoxal 5'-phosphate
3. [5-(aminomethyl)furan-3-yl]methyl phosphate + ATP => [5-(aminomethyl)furan-3-yl]methyl diphosphate + ADP (EC 2.7.4.31)
   enzyme: [5-(aminomethyl)furan-3-yl]methyl phosphate kinase [Methanocaldococcus jannaschii], encoded by mfnE (MJ0458); cofactors: Mg2+
4. L-tyrosine + H+ => tyramine + CO2 (EC 4.1.1.28, 4.1.1.25)
   enzyme: tyrosine decarboxylase, gene not recorded
   enzyme: tyrosine decarboxylase [Drosophila melanogaster], encoded by Tdc2 (A1Z6N4)
   enzyme: tyrosine decarboxylase [Rhodiola sachalinensis], encoded by TyrDC (Q1KLR8)
   enzyme: L-tyrosine decarboxylase [Methanocaldococcus jannaschii], encoded by mfnA (MJ0050); cofactors: pyridoxal 5'-phosphate; inhibited by o-methylhydroxylamine, hydroxylamine
   enzyme: tyrosine decarboxylase [Papaver somniferum], encoded by TYDC1, TYDC2
   enzyme: tyrosine decarboxylase [Rhodiola rosea], encoded by TyrDC
   enzyme: tyrosine decarboxylase [Enterococcus faecalis EnGen0310 = MMH594], encoded by tyrDC (EFMMH594_12992)
5. L-glutamate + tyramine + ATP => γ-glutamyltyramine + ADP + phosphate + H+ (EC 6.3.4.24)
   enzyme: tyramine--L-glutamate ligase [Methanocaldococcus fervens], encoded by mfnD (Mefer_1180)
6. γ-glutamyltyramine + [5-(aminomethyl)furan-3-yl]methyl diphosphate => (4-{4-[2-(γ-L-glutamylamino)ethyl]phenoxymethyl}furan-2-yl)methanamine + diphosphate (EC 2.5.1.131)
   enzyme: (4-{4-[2-(γ-L-glutamylamino)ethyl]phenoxymethyl}furan-2-yl)methanamine synthase [Methanocaldococcus jannaschii], encoded by mfnF (MJ0840); cofactors: Mg2+
   follows step 3
7. (4-{4-[2-(γ-L-glutamylamino)ethyl]phenoxymethyl}furan-2-yl)methanamine + 6 L-glutamate => methanofuran d + 6 H2O
   no enzyme is linked to this step in the database
8. (4-{4-[2-(γ-L-glutamylamino)ethyl]phenoxymethyl}furan-2-yl)methanamine + 2 L-glutamate => methanofuran b + 2 H2O
   no enzyme is linked to this step in the database
   follows step 6

Genes (11): mfnB, mfnC, mfnE, Tdc2, TyrDC, mfnA, TYDC1, TYDC2, tyrDC, mfnD, mfnF

Pathway name: methanofuran biosynthesis

Identifier: PWY-5254
Pathway class: Electron Carrier Biosynthesis
Expected taxonomic range: Archaeoglobi; Methanopyri; Methanomicrobia; Methanococci; Methanobacteria
